A lipid-related gene of Caenorhabditis elegans (LIPID MAPS Proteome Database).

EC Number: 4.1.2.27
Catalytic Activity: Sphinganine 1-phosphate = phosphoethanolamine + palmitaldehyde. {ECO:0000269 PubMed:12682045}.
Cofactor: Name=pyridoxal 5'-phosphate; Xref=ChEBI:CHEBI:597326; Evidence={ECO:0000250};
Function: Cleaves phosphorylated sphingoid bases (PSBs), such as sphingosine-1-phosphate, into fatty aldehydes and phosphoethanolamine. Essential for normal development, intestinal integrity, growth and reproduction. {ECO:0000269 PubMed:12682045}.
Pathway: Lipid metabolism; sphingolipid metabolism. {ECO:0000269 PubMed:12682045}.
Similarity: Belongs to the group II decarboxylase family. Sphingosine-1-phosphate lyase subfamily. {ECO:0000305}.
Subcellular Location: Endoplasmic reticulum membrane {ECO:0000250}; Single-pass type III membrane protein {ECO:0000250}.
Tissue Specificity: High expression found in the intestinal cells and faint expression in the head. {ECO:0000269 PubMed:12682045}.
KEGG pathways: Metabolic pathways; Sphingolipid metabolism
Reactome pathways: Sphingolipid de novo biosynthesis; Sphingolipid metabolism
GO function: carboxy-lyase activity (IEA); pyridoxal phosphate binding (IEA); sphinganine-1-phosphate aldolase activity (IEA)
GO process: carboxylic acid metabolic process (IEA); sphingolipid metabolic process (IEA)
GO component: endoplasmic reticulum (IEA); integral component of membrane (IEA)
Domains: Pyridoxal phosphate-dependent decarboxylase; Pyridoxal phosphate-dependent transferase; Pyridoxal phosphate-dependent transferase, major region, subdomain 1

Together, these records describe spl-1, Protein SPL-1 (Caenorhabditis elegans).